Relations of Homo sapiens KNL1 in PhosphoSitePlus, through Pathway Commons

KNL1 has its phosphorylation controlled by AURKB [PMID 16565220, 18212344, 18669648, 19276368, 19691289, 20471944 and 22 more]; PLK1 [PMID 24363448, 26119734].